Candidate Homo sapiens genes, from OCR of the figure and alias matching: PDCD4, NRAS, MAPK3, ETS1, HRAS, KRAS, MAPK1, ERBB2

Caption: Regulation of cell invasion via miR-21 in HER2/neu overexpression cancer cells. In the normal cells without overexpression of HER2/neu or other oncogenes associated with Ras pathway, the level of endogenous PDCD4 restricts the cell invasiveness. However, in the cancer cells with HER2/neu overexpressing, HER2/neu activates Ets-1 via the Ras/ERK1/2 pathway and consequently initiates the miR-21 transcription. miR-21 inhibits the translation of metastasis suppressor protein PDCD4 and/or other unidentified targets to promote the invasiveness of the HER2/neu-overexpressing cancer cells.
Paper: Up-regulation of miR-21 by HER2/neu Signaling Promotes Cell Invasion. Tzu-Hsuan Huang, et al. J Biol Chem. 2009 Jul 3;284(27):18515-18524. PMC2709372, F6
Pathway figure: Regulation of cell invasion via miR-21 in HER2/neu overexpression cancer cells
